mir429 (ZFIN:ZDB-MIRNAG-080506-7)
Organism: Danio rerio
Type: Gene Ontology causal activity model

Annotated activities:
- dre-mir-429 acts causally upstream of or within nose development [genetic interaction: PMID 18184563]
- dre-mir-429 acts causally upstream of or within flagellated sperm motility [genetic interaction: PMID 29579206]
- dre-mir-429 acts causally upstream of or within taste bud formation [genetic interaction: PMID 21791527]